pyruvate to cytochrome bd oxidase electron transfer

Organism: Escherichia coli K-12 MG1655
Source: EcoCyc 27.1

Steps:
1. pyruvate [in] + H2O [in] + an ubiquinone => CO2 [in] + an ubiquinol + acetate [in] (EC 1.2.5.1; RXN-11496; location: inner membrane (sensu Gram-negative Bacteria))
   enzyme: pyruvate oxidase, encoded by poxB (b0871); cofactors: FAD, thiamine diphosphate, Mg2+; activated by a long-chain fatty acid (allosteric), a phospholipid (allosteric), palmitate (allosteric), diacetyl (allosteric); inhibited by methylmethanethiosulfonate (irreversible), diphosphate (competitive), phosphonoacetaldehyde (competitive), N-ethylmaleimide (irreversible), phenylglyoxal (irreversible), methyl-acetylphosphonate (competitive); Km 2-oxobutanoate 8000 µM, pyruvate 20000 µM; kcat pyruvate 200 /s; evidence: experimental, PMID 4573435, 372032, 6990987, 6994817, 7000189, 19431517, 6385860, 3310893, 11170450, 6286595, 16593486, 11104678, 18988747. Note: An extensive series of detailed biochemical studies was performed with pyruvate oxidase purified from an E. coli W strain [PMID 5336022, 4323230, 4926543, 1100621, 791368, 321031, 329866, 330521, 334770, 334771, 369607, 6985891, 6988424, 7046791, 7042705, 6751398, 6286628, 6751388, 6752142, 6752143, 6339508, 6367818, 3928620, 3897227, 3905808, 2037573, 1868088, 8424670]; some work was done in E. coli B [PMID 365232].  The enzyme has a thiamin pyrophosphate cofactor [PMID 329866, 6988424, 7046791] and a flavin adenine dinucleotide (FAD) cofactor [PMID 6751388, 6752143]. The FAD and the TPP binding site are within about 20 Å of each other [PMID 6751388]. The enzyme is activated by neutral lipid [PMID 1100621], specifically by palmitate [PMID 6385860]. Lipid binding of the enzyme has been characterized [PMID 330521, 334770, 334771, 369607, 3545288] and is important for enzyme function in vivo [PMID 3527254]; lipid binding appears to effect changes at the flavin binding site that increase the rate of flavin-mediated electron transfer [PMID 3928620, 3905808, 2037573]. Activation depends on the chain length of the fatty acid, with lengths of C12 to C20 generally supporting the greatest activation [PMID 6385860]. Lipidation increases the binding of the pyruvate substrate [PMID 6990987], and the presence of substrate and thiamine diphosphate cofactor (reduced form of the flavoprotein) increase the affinity for phospholipid [PMID 6994817]. Pyruvate oxidase uses ubiquinone [PMID 3897227, 6367818, 1100621] as the electron acceptor, but cannot use menaquinone [PMID 1100621, 6367818]. The enzyme can be activated by protease treatment [PMID 321031, 334771, 6339508, 3902830, 1868088]. The enzyme activity has been characterized in detail [PMID 372032, 6367818, 3905808, 2037573, 11170450].  In vitro systems have been developed [PMID 6367818, 7695848, 7785840]. An inhibitory monoclonal antibody has been generated [PMID 3524564].
2. oxygen [in] + 4 H+ [in] + 2 ubiquinol => 2 H2O [in] + 2 ubiquinone + 4 H+ [out] (EC 7.1.1.7; RXN0-5266; location: inner membrane (sensu Gram-negative Bacteria))
   enzyme: cytochrome bd-I ubiquinol oxidase, encoded by cydH (b4602) + cydX (b4515) + cydB (b0734) + cydA (b0733); cofactors: heme d, heme b; activated by a cardiolipin, a phospholipid; inhibited by microcin J25, nitric oxide (competitive), carbon monoxide (competitive), hydroxylamine, aurachin D, piericidin A, azide, a gramicidin, hydroxyquinoline N oxide, potassium cyanide, aurachin C; Km oxygen 0.38 µM; evidence: experimental, PMID 6321507, 2414286
   enzyme: cytochrome bd-II terminal oxidase, encoded by appX (b4592) + appB (b0979) + appC (b0978); cofactors: heme d, heme b; inhibited by carbon monoxide (competitive), aurachin D; evidence: experimental, PMID 21987791, 8626304

Genes (8): poxB, cydH, cydX, cydB, cydA, appX, appB, appC

Identifier: PWY-7545
Synonyms: pyruvate oxidation pathway; pyruvic acid to cytochrome bd oxidase electron transfer
Pathway class: Aerobic Respiration; Electron Transfer
Evidence: experimental
References: PMID 6367818

Summary:
This pathway is one of three by which pyruvate, largely derived from glycolysis, is cleaved. Under conditions of aerobic growth, most pyruvate is cleaved by the pyruvate dehydrogenase complex [see Pathway: pyruvate decarboxylation to acetyl CoA I] to CO2 and acetyl-CoA. Anaerobically it is cleaved via pyruvate formate lyase (see Pathway: mixed acid fermentation). The physiological role of this third (PoxB) route, which yields acetate and CO2, is mysterious because it yields acetate rather than acetyl-CoA and is, therefore, energetically wasteful. However, the pathway does play some useful metabolic role because mutant strains lacking PoxB activity grow more slowly and yield a lesser crop of cells [PMID 11390679]. PoxB expression, under the control of RpoS, is increased as cultures enter stationary phase. Greater quantities of acetate accumulate and the ace (acetate conversion to acetyl-CoA) pathway is induced. Perhaps this pathway functions as a "safety valve" to maintain acetyl-CoA at optimum intracellular levels.

A respiratory chain consisting of pyruvate oxidase, ubiquinone-8 and cytochrome bd complex can be reconstituted in proteoliposomes and generates transmembrane potential [PMID 6367818]. The H+/e- ratio for pyruvate oxidase is not known; cytochrome bd terminal oxidase tranlocates 1 H+/e- by means of an oriented redox loop (see review by [PMID 9230919].
